MNXR175799: demethylspheroidene monooxygenase

Reaction: demethylspheroidene + Reduced-ferredoxins + O2 = demethylspheroidenone + Oxidized-ferredoxins + H2O
Not balanced or not checked.
EC numbers: 1.14.15.-

The same reaction in each source database:
- ModelSEED rxn21023 (demethylspheroidene monooxygenase; RXN-10671.c): O2 + Demethylspheroidene + Reduced-ferredoxins = H2O + demethylspheroidenone + Oxidized-ferredoxins
